Relations of Homo sapiens SNORA77 in Comparative Toxicogenomics Database, through Pathway Commons

SNORA77 is affected by aflatoxin B1 [PMID 27153756]; valproic acid [PMID 29154799].